The Neurotransmitter Receptor, Cys loop, Ligand-gated Ion Channel (LIC) Family (TC 1.A.9) (part 4 of 4)
============================================================

Transporter Classification Database family. Class 1: Channels/Pores; subclass 1.A: α-Type Channels. 82 transport systems.

1.A.9.5.12  γ-aminobutyric acid (GABA)-gated cation channel, EXP-1 AnimalsEXP-1 in Caenorhabditis elegans
Protein: Q9TZI5 - Expulsion defective (Defecation) protein 1 aka Exp-1 - Caenorhabditis elegans - 4 TMS - Membrane / Multi-pass membrane protein
PMIDs: 9851916, 14555952
Pfam: PF02931, PF02932

1.A.9.5.13  γ-aminobutyric acid (GABA) receptor subunit beta of 499 aas and 4 TMSs, one N-terminal, one C-terminal, and two plus a central P-loop, near the C-terminal end of the protein. GABA, an inhibitory neurotransmitter, mediates neuronal inhibition by binding to the GABA/benzodiazepine receptor and opening an integral chloride channel. PNU-120596, a positive allosteric modulator of mammalian alpha7 nicotinic acetylcholine receptor, is a negative modulator of ligand-gated chloride-selective channels of the gastropod, Lymnaea stagnalis (Vulfius et al. 2020).
Example: GABA recptor of Lymnaea stagnalis (Great pond snail) (Helix stagnalis)
Substrates: chloride, anion
Protein: P26714 - Gamma-aminobutyric acid receptor subunit beta - Lymnaea stagnalis (Great pond snail) (Helix stagnalis) - 4 TMS - Cell junction / Multi-pass membrane protein

1.A.9.5.14  GABAAR beta subunit of 474 aas and 4 TMSs in a 3 + 1 TMS arrangement. γ-aminobutyric acid type A receptors (GABAARs) are ligand gated channels mediating inhibition in the central nervous system. Garifulina et al. 2022 identified a previouly undescribed function of beta-subunit homomers as proton-gated anion channels. Mutation of a single H267A in beta3 subunits completely abolished channel activation by protons. In molecular dynamic simulations of the beta3 crystal structure, protonation of H267 increased the formation of hydrogen bonds between H267 and E270 of the adjacent subunit, leading to a pore stabilising ring formation and accumulation of Cl- within the transmembrane pore. Conversion of these residues in proton insensitive rho1 subunits transfered proton-dependent gating, thus highlighting the role of this interaction in proton sensitivity. Activation of chloride and bicarbonate currents at physiological pH, and kinetic studies, suggest a physiological role in neuronal and non-neuronal tissues that express beta subunits, and thus they are potential novel drug target (Garifulina et al. 2022). Residues in the 1st TMS are important for GABAArho receptor function (Crowther et al. 2022).
Example: Beta subunit of Homo sapiens
Substrates: chloride, hydrogencarbonate
Protein: 5O8F_E - E Chain E, Gamma-aminobutyric acid receptor subunit beta-3,Gamma-aminobutyric acid receptor subunit alpha-5,Gamma-aminobutyric acid receptor subunit alpha-5 - Homo sapiens - 4 TMS

1.A.9.5.15  Gamma-aminobutyric acid receptor subunit alpha-5, GABRA5, of 462 aas and 4 TMSs in a 3 + 1 C-terminal arrangement. It is a ligand-gated chloride channel subunit which is a component of the heteropentameric receptor for GABA, the major inhibitory neurotransmitter in the brain (Butler et al. 2018, Hernandez et al. 2019). It may be involved in GABA-A receptor assembly, and GABA-A receptor immobilization and accumulation by gephyrin at the synapse (Hernandez et al. 2019). Ablation of Gabra5 influences corticosterone levels and anxiety-like behavior in mice (Syding et al. 2023).
Example: GABRA5 of Homo sapiens
Substrates: chloride
Protein: GABRA5 (P31644) - Gamma-aminobutyric acid receptor subunit alpha-5 - Homo sapiens (Human) - 4 TMS - Postsynaptic cell membrane / Multi-pass membrane protein

1.A.9.5.16  Gamma-aminobutyric acid receptor subunit alpha-1 (GABAAR1) of 455 aas and 4 TMSs. GABA(A)Rs are the principal inhibitory receptors in the brain and the target of a wide range of clinical agents, including anaesthetics, sedatives, hypnotics and antidepressants (Sun et al. 2023). GABA(A)Rs mediate rapid inhibitory transmission. They are ligand-gated chloride ion channel proteins and exist in about a dozen or more heteropentameric subtypes exhibiting variable age and brain regional localization and thus participation in differing brain functions and diseases. GABA(A)Rs are also subject to modulation by several chemotypes of allosteric ligands that help define structure and function, including subtype definition (Olsen 2015). The channel blocker picrotoxin identified a noncompetitive channel blocker site in GABA(A)Rs. This ligand site is located in the transmembrane channel pore, whereas the GABA agonist site is in the extracellular domain at subunit interfaces, a site useful for low energy coupled conformational changes of the functional channel domain. Two classes of pharmacologically important allosteric modulatory ligand binding sites reside in the extracellular domain at modified agonist sites at other subunit interfaces: the benzodiazepine site and the high-affinity, relevant to intoxication, ethanol site. The benzodiazepine site is specific for certain GABA(A)R subtypes, mainly synaptic, while the ethanol site is found at a modified benzodiazepine site on different, extrasynaptic subtypes. In the transmembrane domain are allosteric modulatory ligand sites for diverse chemotypes of general anesthetics: the volatile and intravenous agents, barbiturates, etomidate, propofol, long-chain alcohols, and neurosteroids (Olsen 2015). The last are endogenous positive allosteric modulators. X-ray crystal structures of prokaryotic and invertebrate pentameric ligand-gated ion channels, and the mammalian GABA(A)R protein, allow homology modeling of GABA(A)R subtypes with the various ligand sites located to suggest the structure and function of these proteins and their pharmacological modulation. Our understanding of GABA(A)R pharmacology has been hindered by the vast number of pentameric assemblies that can be derived from 19 different subunits and the lack of structural knowledge of clinically relevant receptors. Sun et al. 2023 isolated native murine GABA(A)R assemblies containing the widely expressed alpha1 subunit and elucidated their structures in complex with drugs used to treat insomnia (zolpidem (ZOL) and flurazepam) and postpartum depression (the neurosteroid allopregnanolone (APG)). Using cryo-EM analysis, three major structural populations in the brain were revealed: the canonical alpha1beta2gamma2 receptor containing two alpha1 subunits, and two assemblies containing one alpha1 and either an alpha2 or alpha3 subunit, in which the single alpha1-containing receptors feature a more compact arrangement between the transmembrane and extracellular domains. APG is bound at the transmembrane alpha/beta subunit interface, even when not added to the sample, revealing an important role for endogenous neurosteroids in modulating native GABA(A)Rs. Together with structurally engaged lipids, neurosteroids produce global conformational changes throughout the receptor that modify the ion channel pore and the binding sites for GABA and insomnia medications. The data revealed the major alpha1-containing GABA(A)R assemblies, bound with endogenous neurosteroids, thus defining a structural landscape from which subtype-specific drugs can be developed (Sun et al. 2023). A QSAR model demonstrated robustness and a high degree of predictability. Moreover, specific molecular fragments were identified that exerted both positive and negative effects on binding activity. This discovery paves the way for the swift prediction of binding activity for emerging benzodiazepines (Antović et al. 2023).
Example: GABAAR1 of Mus musculus
Substrates: anion
Protein: Gabra1 (P62812) - Gamma-aminobutyric acid receptor subunit alpha-1 - Mus musculus (Mouse) - 4 TMS - Postsynaptic cell membrane / Multi-pass membrane protein

1.A.9.5.17  Gamma-aminobutyric acid receptor subunit, GABRA4 or GABAAR, of 554 aas and 4 TMSs (Sente et al. 2022). Alpha subunit of the heteropentameric ligand-gated chloride channel gated by gamma-aminobutyric acid (GABA), a major inhibitory neurotransmitter in the brain. GABA-gated chloride channels, also named GABA(A) receptors (GABAAR), consist of five subunits arranged around a central pore and contain GABA active binding site(s) located at the alpha and beta subunit interface(s). When activated by GABA, GABAARs selectively allow the flow of chloride anions across the cell membrane down their electrochemical gradient. GABAARs containing alpha-4 are predominantly extrasynaptic, contributing to tonic inhibition in dentate granule cells and thalamic relay neurons. Extrasynaptic alpha-4-containing GABAARs control levels of excitability and network activity. GABAAR containing alpha-4-beta-3-delta subunits can simultaneously bind GABA and histamine where histamine binds at the interface of two neighboring beta subunits, which may be involved in the regulation of sleep and wakefulness (Sente et al. 2022). De novo variants in GABRA4 are associated with a neurological phenotype including developmental delay, behavioral abnormalities and epilepsy (Sajan et al. 2024).
Example: GABRA4 of Homo sapiens
Substrates: chloride, anion
Protein: GABRA4 (P48169) - Gamma-aminobutyric acid receptor subunit alpha-4 - Homo sapiens (Human) - 5 TMS - Cell membrane / Multi-pass membrane protein

1.A.9.5.18  
Substrates: chloride
Protein: GABRR2 (P28476) - Gamma-aminobutyric acid receptor subunit rho-2 - Homo sapiens (Human)

1.A.9.6.1  Homomeric serotonin (5-HT)-gated chloride channel, (controlling locomotion) MOD-1 (Menard et al., 2005)Animals 5-HT-gated chloride channel, MOD-1 in Caernorhabditis elegans
Substrates: chloride
Protein: mod-1 (Q9GQ00) - Serotonin-gated chloride channel mod-1 - Caenorhabditis elegans - 4 TMS - Membrane / Multi-pass membrane protein
PMIDs: 11100728, 9851916
Pfam: PF02931, PF02932

1.A.9.6.2  The high affinity dopamine receptor chloride channel, Lgc-53 (Ringstad et al., 2009).
Example: Lgc-53 of Caenorhabditis elegans (Q2PJ95) [Animals]
Substrates: chloride
Protein: lgc-53 (Q2PJ95) - Putative uncharacterized protein - Caenorhabditis elegans - 4 TMS - Mitochondrion inner membrane / Single-pass membrane protein
PMIDs: 9851916
Pfam: PF02931, PF02932

1.A.9.6.3  The high affinity tyramine (amine-gated) chloride channel receptor, Lgc-55 (Ringstad et al., 2009). Activated by amphetamines (Safratowich et al. 2013).
Example: Lgc-55 of Caenorhabditis elegans (Q9TVI7) [Animals]
Substrates: chloride
Protein: Q9TVI7 - Protein Y113G7A.5, partially confirmed by transcript evidence - Caenorhabditis elegans - 4 TMS - Membrane / Multi-pass membrane protein
PMIDs: 9851916
Pfam: PF02931, PF02932

1.A.9.6.4  The low-affinity serotonin receptor, Lgc-40; also gated by choline and acetylcholine (Ringstad et al., 2009). Eukaryota Metazoa Lgc-40 of Caenorhabditis elegans (Q22741)
Substrates: ion

1.A.9.7.1  γ-aminobutyric acid (GABA)-gated cation channel, EXP-1 Eukaryota Metazoa EXP-1 in Caenorhabditis elegans
Substrates: cation

1.A.9.8.1  The prokaryotic H+-gated ion channel, GlvI or GLIC (Bocquet et al., 2007), solved at 2.9 Å resolution in the open pentameric state (3EHZ_E) (Bocquet et al., 2009; Corringer et al. 2010). The basis for ion selectivity has been reported (Fritsch et al., 2011). Two stage tilting of the pore lining helices results in channel opening and closing (Zhu and Hummer, 2010). The mechanical work of opening the pore is performed primarily on the M2-M3 loop. Strong interactions of this short and conserved loop with the extracellular domain are therefore crucial to couple ligand binding to channel opening. The H+-activated GLIC has an extracellular domain between TMSs M3 and M4 but lacks the intracellular domain (ICD) which is a distinct folding domain (Goyal et al., 2011). The structural basis for alcohol modulation of GLIC has been reported (Howard et al., 2011). The structure of the M2 TMS indicates that the charge selectivity filter is in the cytoplasmic half of the channel (Parikh et al. 2011). Below pH 5.0, GLIC desensitizes on a time scale of minutes. During activation, the extracellular hydrophobic region undergoes changes involving outward translational movement, away from the pore axis, leading to an increase in pore diameter. The lower end of M2 remains relatively immobile (Velisetty et al., 2012). During desensitization, the intervening polar residues in the middle of M2 move closer to form a solvent-occluded barrier and thereby reveal the location of a distinct desensitization gate. In comparison to the crystal structure of GLIC, the structural dynamics of the channel in a membrane environment suggest a more loosely packed conformation with water-accessible intrasubunit vestibules penetrating from the extracellular end all the way to the middle of M2 in the closed-state (Velisetty et al. 2012). Pore opening and closing is well understood (Zhu and Hummer 2010). X-ray structures of general anaesthetics bound to GLIC revealed a common general-anaesthetic binding site, which pre-exists in the apo-structure in the upper part of the transmembrane domain of each protomer (Nury et al., 2011). Large blockers bind in the center of the membrane, but divalent transition metal ions bind to the narrow intracellular pore entry (Hilf et al., 2010). Alcohols and anaesthetics induce structural changes and activate ligand-gated ion channels of the LIC family by binding in intersubunit cavities (Sauguet et al. 2013; Ghosh et al. 2013). Gating at pH 4 has been visualized by x-ray crystallography (Gonzalez-Gutierrez et al. 2013) Site-directed spin labeling and x-ray analyses have revealed gating transition motions and mechanisms that distinguish active from desensitized states (Dellisanti et al. 2013; Sauguet et al. 2013). Gating involves major rearrangements of the interfacial loops (Velisetty et al. 2014). A single point mutation can change the effect of an anesthetic (desfurane; chloroform) from an inhibitor to a potentiator (Brömstrup et al. 2013). An interhelix hydrogen bond involving His234 is important for stabilization of the open state (Rienzo et al. 2014). The outermost M4 TMS makes distinct contributions to the maturation and gating of the related GLIC and ELIC homologs, suggesting that they exhibit divergent mechanisms of channel function (Hénault et al. 2015). The same allosteric network may underlie the actions of various anesthetics, regardless of binding site (Joseph and Mincer 2016). GLIC and ELIC (TC# 1.A.9.9.1) may represent distinct transmembrane domain archetypes (Therien and Baenziger 2017). Arcario et al. 2017 have demonstrated an anesthetic binding site in GLIC which is accessed through a membrane-embedded tunnel. The anesthetic interacts with a previously known site, resulting in conformational changes that produce a non-conductive state of the channel (Arcario et al. 2017). The gating mechanism has been studied (Lev et al. 2017). R-Ketamine inhibits members of the LIC family, and the structural and dynamics basis for the assymetric inhibitory modulation of ketamine has been revealed (Ion et al. 2017). Residue E35 has been identified as a key proton-sensing residue, as neutralization of its side chain carboxylate stabilizes the active state. Thus, proton activation occurs allosterically at the level of multiple loci with a key contribution of the coupling interface between the extracellular and transmembrane domains (Nemecz et al. 2017). General anesthetics can allosterically favor closed channels by binding in the pore or favor open channels via various subsites in the transmembrane domain (Fourati et al. 2018). GLIC's gating by protonation proceeds by making use of loop F, already known as an allosteric site in other pLGICs, instead of the classic orthosteric site (Hu et al. 2018). Binding of fentanyl to its binding site within GLIC results in conformational changes that inhibit conduction through the channel (Faulkner et al. 2019). This channel and others have been studied by high-speed atomic force microscopy (HS-AFM) which has made it possible to characterized the conformational dynamics of single unlabeled transmembrane channels and transporters (Heath and Scheuring 2019). Pentameric ligand-gated ion channels undergo subtle conformational cycling to control electrochemical signal transduction. Lycksell et al. 2021 used small-angle neutron scattering (SANS) to probe ambient solution-phase properties of GLIC under resting and activating conditions. Resting-state GLIC was the best-fit crystal structure to SANS curves, with no evidence for divergent mechanisms. Thus, the findings demonstrate state-dependent changes in a pentameric ion channel by SANS. A 3-state model has been proposed; mutations at the subunit interface in the extracellular domain (ECD) principally alter pre-activation, while mutations in the lower ECD and the transmembrane domain principally alter activation. Propofol alters both transitions (Lefebvre et al. 2021). Cryo-EM structures of GLIC under three pH conditions showed that decreased pH is associated with improved resolution and side chain rearrangements at the subunit/domain interface, particularly involving functionally important residues in the beta1-beta2 and M2-M3 loops. Molecular dynamics simulations substantiated flexibility in the closed-channel extracellular domains relative to the transmembrane ones and supported electrostatic remodeling around E35 and E243 in proton-induced gating. Exploration of secondary cryo-EM classes further indicated a low-pH population with an expanded pore (Rovšnik et al. 2021). Polyunsaturated fatty acids (PUFAs) inhibit pentameric ligand-gated ion channels (pLGICs) by selectively binding to a single site in the outer transmembrane domain of ELIC (Dietzen et al. 2022). Bupropion is an atypical antidepressant and smoking cessation drug which causes adverse effects such as insomnia, irritability, and anxiety. Bupropion inhibits dopamine and norepinephrine reuptake transporters and eukaryotic cation-conducting pentameric ligand-gated ion channels (pLGICs), such as nicotinic acetylcholine (nACh) and serotonin type 3A (5-HT3A) receptors, at clinically relevant concentrations. Pirayesh et al. 2023 examined the inhibitory potency of bupropion in this GLIC). Bupropion inhibited proton- induced currents in GLIC with an inhibitory potency of 14.9 +/- 2.0 muM, comparable to clinically attainable concentrations previously shown to also modulate eukaryotic pLGICs. Using single amino acid substitutions in GLIC and two-electrode voltage-clamp recordings, a binding site for bupropion in the lower third of the first TMS M1 at residue T214. The side chain of M1 T214 together with additional residues of M1 and also of M3 of the adjacent subunit have previously been shown to contribute to binding of other lipophilic molecules like allopregnanolone and pregnanolone (Pirayesh et al. 2023). Bupropion is an atypical antidepressant and smoking cessation drug that causes adverse effects such as insomnia, irritability, and anxiety. It inhibits dopamine and norepinephrine reuptake transporters and eukaryotic cation-conducting pentameric ligand-gated ion channels, such as nicotinic acetylcholine and serotonin type 3A receptors, at clinically relevant concentrations. Do et al. 2024 demonstrated that bupropion also inhibits a prokaryotic homolog of pentameric ligand-gated ion channels, the Gloeobacter violaceus ligand-gated ion channel (GLIC).
Example: GlvI or GLIC of Gloeobacter violaceus (Q7NDN8) [Bacteria]
Substrates: ion
Protein: glvI (Q7NDN8) - Proton-gated ion channel - Gloeobacter violaceus (strain ATCC 29082 / PCC 7421) - 5 TMS - Membrane / Multi-pass membrane protein
Structures: 3EAM, 3EHZ, 3EI0, 3IGQ, 2XQ3, 2XQ4, 2XQ5, 2XQ6, 2XQ7, 2XQ8, 2XQ9, 2XQA, 3LSV, 3P4W, 3P50, 3TLS, 3TLT, 3TLU, 3TLV, 3TLW, 3UU3, 3UU4, 3UU5, 3UU6, 3UU8, 3UUB, 4F8H, 4HFB, 4HFC, 4HFD, 4HFE, 4HFH, 4HFI, 4IL4, 4IL9, 4ILA, 4ILB, 4ILC, 4IRE, 4LMJ, 4LMK, 4LML, 4NPP, 4NPQ, 4QH1, 4QH4, 4QH5, 4X5T, 4YEU, 4zzb, 5hcm, 5heg, 5heh, 4ZZC, 5HCJ, 5IUX, 5J0Z, 5L47, 5L4E, 5L4H, 5MUO, 5MUR, 5MVM, 5MVN, 5MZQ, 5MZR, 5MZT, 5NJY, 5NKJ, 5OSA, 5OSB, 5OSC, 5V6N, 5V6O, 6EMX, 6F0I, 6F0J, 6F0M, 6F0N, 6F0R, 6F0U, 6F0V, 6F0Z, 6F10, 6F11, 6F12, 6F13, 6F15, 6F16, 6F7A, 6HJ3, 6HJA, 6HJB, 6HJI, 6HJZ, 6HPP, 6HY5, 6HY9, 6HYA, 6HYR, 6HYV, 6HYW, 6HYX, 6HYZ, 6HZ0, 6HZ1, 6HZ3, 6HZW, 6I08
PMIDs: 14621292
Pfam: PF02931, PF02932

1.A.9.8.2  Uncharacterized ligand-gated ion channel of 343 aas and 4 C-terminal TMSs.
Example: LIC family protein of Lyngbya aestuarii
Substrates: ion
Protein: U7QEN5 - Neurotransmitter-gated ion-channel ligand binding domain protein - Lyngbya aestuarii BL J - 4 TMS

1.A.9.8.3  Ligand-gated ion channel of 312 aas and 5 TMSs, one N-terminal and 4 C-terminal (Jaiteh et al. 2016).
Example: LIC of Thaumarchaeota archaeon N4
Substrates: ion
Protein: V6AV31 - Uncharacterized protein - Thaumarchaeota archaeon N4 - 5 TMS

1.A.9.8.4  Uncharacterized ligand-gated ion channel of 351 aas and 4 TMSs.
Example: UP of Francisella cf. novicida
Protein: F4BJE4 - Uncharacterized protein - Francisella cf. novicida (strain 3523) - 5 TMS

1.A.9.9.1  The bacterial pentameric Cys-loop ligand-gated ion channel (Erwinia chrysanthemi ligand-gated ion channel), ELIC. A 3.3 Å resolution structure is available (Hilf and Dutzler, 2008; Corringer et al., 2010). X-ray analyses have identified three distinct binding sites for anaesthetics, one in the channel, one at the end of a TMS, and one in a hydrophobic pocket of the extracellular domain (Spurny et al. 2013). Motions involving desensitization have been defined (Dellisanti et al. 2013). Simulations indicate the similarities with and differences between the Acetylcholine receptor (Cheng et al. 2009). This family includes members with very divergent properties (Gonzalez-Gutierrez and Grosman 2015). Cysteamine is an agonist for ELIC (Hénault and Baenziger 2016). X-ray structures and functional measurements support a pore-blocking mechanism for the inhibitory action of short-chain alcohols which bind to the TMSs (Chen et al. 2016). GLIC (TC# 1.A.9.8.1) and ELIC may represent distinct transmembrane domain archetypes (Therien and Baenziger 2017), and both bind hopenoids at the mamalian cholesterol binding site (Barrantes and Fantini 2016). A high-resolution structure of ELIC in a lipid-bound state has revealed a phospholipid binding site at the lower half of pore-forming transmembrane helices M1 and M4 and at a nearby site for neurosteroids, cholesterol or general anesthetics (Hénault et al. 2019). This site is shaped by an M4-helix kink and a Trp-Arg-Pro triad that is highly conserved in eukaryote GABAA/C and glycine receptors. M4 is intrinsically flexible, and M4 deletions or disruptions of the lipid-binding site accelerate desensitization, suggesting that lipid interactions shape the agonist response (Hénault et al. 2019). 1-Palmitoyl-2-oleoyl phosphatidylglycerol (POPG) stabilizes the open state of ELIC relative to the desensitized state by direct binding to specific sites (Tong et al. 2019). The nicotinic acetylcholine receptor from the Torpedo electric organ, when reconstituted in membranes formed by zwitterionic phospholipids alone, exposure to agonist fails to elicit ion-flux activity, and ELIC has a similar lipid sensitivity. Structures of ELIC in palmitoyl-oleoyl-phosphatidylcholine- (POPC-) only nanodiscs in both the unliganded (4.1-Å resolution) and agonist-bound (3.3 Å) states using single-particle cryoEM have been solved (Kumar et al. 2020). The largest differences occur at the level of loop C - at the agonist-binding sites - and the loops at the interface between the extracellular and transmembrane domains (ECD and TMD, respectively). The transmembrane pore is occluded similarly in both structures. POPC-only membranes prevent ECD-TMD coupling so that the "conformational wave" of liganded-receptor gating takes place in the ECD and the interfacial M2-M3 linker, but fails to penetrate the membrane and propagate into the TMD. The higher affinity for agonists, characteristic of the open- and desensitized-channel conformations, results from the tighter confinement of the ligand to its binding site; this limits the ligand's fluctuations, and thus delays its escape into bulk solvent (Kumar et al. 2020). The proton responsiveness in the extracellular domain of GLIC differs in the presence of the ELIC transmembrane domain (Alqazzaz et al. 2017).
Example: ELIC of Dickeya chrysanthemi (Pectobacterium chrysanthemi) (Erwinia chrysanthemi) [Proteobacteria]
Substrates: ion
Protein: P0C7B7 - Cys-loop ligand-gated ion channel - Dickeya chrysanthemi (Pectobacterium chrysanthemi) (Erwinia chrysanthemi) - 4 TMS - Membrane / Multi-pass membrane protein
Structures: 2VL0, 2YKS, 2YOE, 3ZKR, 4A97, 4A98, 4TWD, 4TWF, 4TWH, 4YEU, 3rqu, 3uq4, 3uq5, 3uq7, 5hej, 5heo, 5heu, 5hew, 5LID, 5SXV, 6HJX, 6HJY, 6HK0, 6SSI, 6SSP
PMIDs: 18322461
Pfam: PF02931

1.A.9.9.2  Cys-loop ligand-gated pentameric cation channel of 320 aas and 4 C-terminal TMSs sTeLIC (Hu et al. 2018); from a bacterial endosymbiont of Tevnia jerichonana (vent Tica). 28% identical to ELIC (TC# 1.A.9.9.1). The crystal structure has been determined in a wide open state, revealing a cavity for modulation. It is gated by alkaline pH. Two charged restriction rings are present in the vestibule. Functional characterization shows sTeLIC to be a cationic channel activated at alkaline pH. It is inhibited by divalent cations, but not by quaternary ammonium ions such as tetramethylammonium. Hu et al. 2018 also found that sTeLIC is allosterically potentiated by the aromatic amino acids, Phe and Trp, as well as their derivatives, such as 4-bromo-cinnamate, whose cocrystal structure reveals a vestibular binding site equivalent to, but more deeply buried than, the one already described for benzodiazepines in ELIC. The channel is regulated by a semi-conserved cationic-lipid binding site, where the residue involved is the tryptophan, W206 (Sridhar et al. 2021).
Example: sTeLIC of a γ-proteobacterial endosymbiont of Tevnia jerichonana (vent Tica)
Substrates: monoatomic monocation, cation
Protein: EGW53402 - EGW53402.1 Cys-loop ligand-gated ion channel - endosymbiont of Tevnia jerichonana (vent Tica) - 4 TMS

1.A.9.9.3  X-ray structures of CLIC of 680 aas and 1N-terminal and 4 C-terminal TMSs with a large N-terminal hydrophilic domain (NTD) from a Desulfofustis deltaproteobacterium have been solved. The protein includes a periplasmic NTD fused to the conventional ligand-binding domain (LBD) (Hu et al. 2020). The NTD consists of two jelly-roll domains interacting across each subunit interface. Binding of Ca2+ at the LBD subunit interface is associated with a closed transmembrane pore, with resolved monovalent cations intracellular to the hydrophobic gate. Accordingly, DeCLIC-injected oocytes conducted currents only upon depletion of extracellular Ca2+. DeCLIC crystallized in the absence of Ca2+ with a wide-open pore and remodeled periplasmic domains, including increased contacts between the NTD and classic LBD agonist-binding sites. Functional, structural, and dynamical properties of DeCLIC paralleled those of sTeLIC, a pLGIC from another symbiotic prokaryote. Based on these DeCLIC structures, the previous structure of bacterial ELIC (the first high-resolution structure of a pLGIC) should be reclassified as a "locally closed" conformation. Structures of DeCLIC in multiple conformations illustrate dramatic conformational state transitions and diverse regulatory mechanisms available to ion channels in pLGICs, particularly involving Ca2+ modulation and periplasmic NTDs (Hu et al. 2020). Ligand-binding affinities are insensitive to binding-site occupancy, and mutations in residues in the transmembrane domain are unlikely to affect the channel's affinities for ligands that bind to the extracellular domain (Godellas and Grosman 2022). Cation-selective pLGICs contain a long helical extension (MA) of one of the transmembrane helices. The MA helix affects both the membrane expression of, and ion conductance levels through, these pLGICs. In fact, the MA helix Is important for receptor assembly and function in the alpha4beta2 nACh receptor (Fricska et al. 2023).
Example: CLIC or pLGIC of Desulfofustis deltaproteobacterium
Substrates: ion, monoatomic monocation
Protein: ESQ11000.1 - hypothetical protein N839_03575 - uncultured Desulfofustis sp. PB-SRB1 - 5 TMS

1.A.9.10.1  Cyc-loop anion ligand-gated receptor of 453 aas and 6 TMSs, LIC1 (Mukherjee 2015).
Example: LIC1 of Chlamydomonas reinhardtii (Chlamydomonas smithii)
Substrates: ion
Protein: A8IPQ3 - Ligand-gated ion-channel - Chlamydomonas reinhardtii - 6 TMS

1.A.9.10.2  Uncharacterized ligand-gated ion channel of 539 aas and 4 TMSs.
Example: Uncharacterized LIC of Chlorella variabilis (Green alga)
Substrates: ion
Protein: CHLNCDRAFT_52372 (E1ZET6) - Putative uncharacterized protein - Chlorella variabilis (Green alga) - 4 TMS

1.A.9.11.1  
Substrates: copper(2+), zinc(2+), hydron